Metabolic Reprogramming of Liver Fibrosis
Metabolic Reprogramming of Liver Fibrosis. M. Eugenia Delgado, et al. Cells. 2021 Dec;10(12):3604. PMC8700241, F2

Metabolic reprogramming of HSCs during hepatic fibrosis. HSC activation is accompanied by a sequence of metabolic changes that allow the cell to meet their energetic demands that are required to materialize their newly acquired capabilities. Recent classification has subdivided activated cells depending on their expression profile, being pro-regenerative (increased growing factors), anti-regenerative (high pro-fibrogenic profile), and a subgroup with mixed phenotype. Once activated, genes that are related with retinol catabolism, such as retinyl ester hydrolase (REH), are upregulated, while enzymes that are involved in retinol esterification, such a lecithin retinol acyltransferase (LRAT), are downregulated. Consequently, lipid droplets disappear and they are metabolized to fuel the β-oxidation pathway. Enzymes that are involved in lipid metabolism such as the Liver X Receptors (LXRs) are upregulated and adipogenic regulators such as sterol regulatory element-binding protein 1 (SREBP-1c) are downregulated. Interestingly, the activated HSCs increase also their rate of aerobic glycolysis and the corresponding relevant enzymes while gluconeogenesis enzymes are reduced. Lactate accumulates intracellularly as well as the reactive oxygen species (ROS) and the oxidative phosphorylation pathway, while the tricarboxylic acid (TCA) pathway is downregulated. These metabolic changes are controlled, at least partially, by the activation of the Hedgehog (Hh) pathway via the expression of hypoxia-inducible factor 1-alpha (HIF-1α) together with transforming growth factor-β1 (TGF-β1). Glutaminolysis and protein metabolism is also upregulated alongside their rate-limiting enzymes, such as glutaminase-1 (GLS-1). This process is also regulated by the Hh pathway, this time via the transcription factor Yes-associated protein 1 (YAP) and its transcriptional cofactor TAZ. Interestingly, RNA-binding proteins (RBPs) such as polyadenylation-element-binding protein 4 (CPEB4), human antigen R (HuR), and tristetraprolin (TTP) have been described as key regulators of these metabolic rewiring in HSCs. Once the liver damage is relieved, the activated HSCs could become inactivated, dead, or senescent followed by their elimination via the immune system. The figure created with BioRender.com.

Candidate Homo sapiens genes, from OCR of the figure and alias matching: HIF1A, HK2, PFKFB3, PFKP, PDK3, CPEB4, PCK1, FBP1
Candidate Mus musculus genes, from OCR of the figure and alias matching: Acc, Hif1a, Hk2, Pfkfb3, Pfkp, Pdk3, Cpeb4, Pck1, Fbp1
